Organism: Homo sapiens
Category: Metabolite Pathway / Drug Action

## Description
Ledipasvir is a direct-acting antiviral agent used to treat specific hepatitis C virus (HCV) infections in combination with other antiviral agents. Hepatitis C virus lipoviroparticles enter target hepatocytes via receptor-mediated endocytosis. The lipoviroparticles attach to LDL-R and SR-B1, and then the virus binds to CD81 and subsequently claudin-1 and occludin, which mediate the late steps of viral entry. The virus is internalized by clathrin-dependent endocytosis. RNA is released from the mature Hepatitis C virion and translated at the rough endoplasmic reticulum into a single Genome polyprotein. The genome polyprotein is cleaved by host and viral proteases into 10 viral proteins. The nucleocapsid protein core and the two envelope proteins E1 and E2 form the N terminus of the polyprotein and are the structural components of HCV virions. The precursor also gives rise to the viroporin p7 and six non-structural (NS) proteins. Ledipasvir is an inhibitor of the Hepatitis C Virus (HCV) Nonstructural protein 5A required for viral RNA replication and assembly of HCV virions. The exact mechanism of this protein is unknown. Although its exact mechanism of action is unknown, it is postulated to prevent hyperphosphorylation of NS5A which is required for viral production. Viral RNA replication complexes localize to lipid raft-containing, detergent-resistant membranes created by the viral protein NS4B. For full viral replication and maturation, replication complexes need to be in close proximity to lipid droplets, which requires the protein nonstructural protein 5A. Without the Lipid Droplet due to inhibition of nonstructural protein 5A, full viral RNA replication is unable to occur. Envelope glycoproteins are acquired through budding into the endoplasmic reticulum lumen. The immature, non-infective virions are released via the cellular golgi apparatus.

## Proteins
Solute carrier organic anion transporter family member 1B1 (SLCO1B1, Q9Y6L6)

## Compounds and other labels in the diagram
Liver; Magnesium; Protein; Ribosome; Zinc (II) ion

## References
PMID 25676581, PMID 25706232, PMID 29126136, PMID 10358072, PMID 10601278, PMID 10644574

Pathway: Ledipasvir Action Pathway (SMP0125940, PW127512)